iLB1027_lipid: Extracellular exchange
Organism: Phaeodactylum tricornutum CCAP 1055/1
30 reactions.

Boundary reactions, extracellular space, enters the system: Light; CO2; Nitrate; Phosphate; Sulfate.

Boundary reactions, extracellular space, closed by default: Bicarbonate; Nitrite; Ammonium.

Boundary reactions, extracellular space, both ways: Biotin; Fe2+; H+; H2O; O2; Sodium; Magnesium; Chloride; Thiamin.

Boundary reactions, extracellular space, leaves the system: Sulfite; Glycolate; Selenite; D-Glucose; Hydrogen; Folate; Carbon monoxide; Hydrogen cyanide; Cyanate; Thiocyanate; D-Lactate; Ethanol; Urea.